EC 2.7.3.3: arginine kinase (BRENDA) (part 3 of 11)
Reaction: ATP + L-arginine = ADP + Nomega-phospho-L-arginine

Substrates and products (continued):
- ATP + L-arginine <=> ADP + omega-N-phospho-L-arginine (both domains of Calyptogena arginine kinase are catalytically competent, although domain 2 strongly influences catalysis in domain 1); Abyssogena kaikoi [Uda 2008]
- ATP + L-arginine ethyl ester -> ADP + Nomega-phospho-L-Arg ethyl ester (6% activity compared to L-Arg); Lucilia cuprina [Ilg 2012]
- ATP + L-arginine methyl ester -> ADP + Nomega-phospho-L-arginine methyl ester; Apis mellifera [Cheung 1973]
- ATP + L-arginine-O-ethyl ester -> ? (isoform arginine kinase 2 shows about 16% activity of that obtained with L-Arg); Ctenocephalides felis [Werr 2009]
- ATP + L-argininic acid -> ADP + Nomega-phospho-L-argininic acid (45% of the activity with L-Arg); Sabella pavonina [Robin 1971]
- ATP + L-canavanine -> ? (about 16% activity compared to L-Arg); Lucilia cuprina [Ilg 2012]
- ATP + L-canavanine -> ADP + ? (arginine kinase TcAK1 shows approximately 15% reaction rate compared to L-arginine); Tribolium castaneum [Zhang 2020]
- ATP + L-canavanine -> ADP + L-phosphocanavanine (L-canavanine is a weak substrate); Periplaneta americana [Brown 2004b]
- ATP + L-canavanine -> ADP + L-phosphocanavanine (isoform arginine kinase 1 shows 10% activity of that obtained with L-Arg, isoform arginine kinase 2 shows about 9.5% activity of that obtained with L-Arg); Ctenocephalides felis [Werr 2009]
- ATP + L-canavanine <=> ADP + L-phosphocanavanine; Manduca sexta [Rosenthal 1977]
- ATP + L-canavanine <=> ADP + L-phosphocanavanine (7% of the activity with L-Arg); Sabella pavonina [Robin 1971]
- ATP + L-canavanine <=> ADP + L-phosphocanavanine (7.3% of the activity with L-Arg); Steinernema carpocapsae [Platzer 1999]
- ATP + L-homoarginine -> ADP + Nomega-phospho-L-homoarginine (25% of the activity with L-Arg); Sabella pavonina [Robin 1971]
- ATP + L-homoarginine -> ADP + Nomega-phospho-L-homoarginine (7% activity compared to L-Arg); Lucilia cuprina [Ilg 2012]
- ATP + L-homoarginine -> ADP + Nomega-phospho-L-homoarginine (isoform arginine kinase 2 shows about 37% activity of that obtained with L-Arg); Ctenocephalides felis [Werr 2009]
- ATP + L-Nalpha-acetylarginine -> ADP + ? (arginine kinase TcAK1 shows approximately 15% reaction rate compared to L-arginine); Tribolium castaneum [Zhang 2020]
- ATP + lombricine -> ADP + omega-N-phospholombricine (0.17% of the activity with L-Arg); Sabellastarte spectabilis [Uda 2007]
- ATP + lombricine -> ADP + omega-N-phospholombricine (3.0% of the activity with L-Arg); Sabellastarte spectabilis [Uda 2007]
- ATP + N-acetyl-L-Arg -> ADP + Nomega-phospho-N-alpha-acetyl-L-Arg (13% of the activity with L-Arg); Sabella pavonina [Robin 1971]
- ATP + octopine -> ADP + N-phospho-D-octopine (30% of the activity with L-Arg); Sabella pavonina [Robin 1971]
- ATP + taurocyamine -> ADP + N-phosphotaurocyamine (0.11% of the activity with L-Arg); Sabellastarte spectabilis [Uda 2007]
- ATP + taurocyamine -> ADP + N-phosphotaurocyamine (2.7% of the activity with L-Arg); Sabellastarte spectabilis [Uda 2007]
- GDP + Nomega-phospho-L-Arg -> GTP + L-Arg (10% of the activity with ADP); Sthenoteuthis oualaniensis [Storey 1977]
- GTP + L-arginine <=> GDP + Nomega-phospho-L-arginine (GTP shows 11% of the activity with ATP); Haemonchus contortus [Umair 2013]
- GTP + L-arginine <=> GDP + Nomega-phospho-L-arginine (GTP shows 7% of the activity with ATP); Teladorsagia circumcincta [Umair 2013]
- UDP + Nomega-phospho-L-Arg -> UTP + L-Arg (10% of the activity with ADP); Sthenoteuthis oualaniensis [Storey 1977]

Cofactors:
- ADP; Tetrahymena pyriformis, Teladorsagia circumcincta, Haemonchus contortus, Locusta migratoria manilensis, Euphausia superba, Penaeus vannamei, Amphibalanus amphitrite [Michibata 2014, Umair 2013, Wu 2014, Si 2014, Lopez-Zavala 2013, Zhang 2016, Fang 2014]
- ATP; Apostichopus japonicus, Locusta migratoria manilensis, Strongylocentrotus purpuratus, Isostychopus badonotus, Trypanosoma cruzi, Toxocara canis, Cissites cephalotes, Penaeus vannamei, Penaeus chinensis, Sabellastarte spectabilis, Metapenaeus ensis, Ctenocephalides felis, Bombyx mori, Locusta migratoria, Penaeus monodon, Pandalus borealis, Pleoticus muelleri, Penaeus indicus, Penaeus merguiensis, Penaeus notialis, Bacillus subtilis, Tetrahymena pyriformis, Caenorhabditis elegans, Myzostoma cirriferum, Teladorsagia circumcincta, Haemonchus contortus, Sulfurovum lithotrophicum, Euphausia superba, Neocaridina denticulata, Amphibalanus amphitrite, Trypanosoma brucei brucei [Zhang 2006a, Wu 2007a, Held 2007a, Miranda 2006, Wickramasinghe 2007, Tanaka 2007, Garcia-Orozco 2007, Zhang 2006b, Liu 2006, Tang 2006, Xia 2007, Uda 2007, Li 2006, Wang 2009, Yao 2009, Werr 2009, Liu 2009, Wu 2009, Sheng 2009, Ortea 2009, Fuhrmann 2009, Michibata 2014, Fraga 2015, Yano 2016, Umair 2013]
- ATP; further papers [Suzuki 2013, Wu 2014, Si 2014, Suzuki 2014, Lopez-Zavala 2013, Zhang 2016, Voncken 2013, Fang 2014]
- GTP (low activity); Teladorsagia circumcincta, Haemonchus contortus [Umair 2013]

Metals and ions:
- Zn2+ cannot substitute for Mg2+; Teladorsagia circumcincta, Haemonchus contortus [Umair 2013]
- Ca2+ (4 mM, 19% of the activation with Mg2+); Homarus gammarus [Virden 1965]
- Ca2+ (4 mM, activation); Penaeus japonicus, Portunus trituberculatus [Livera 1989]
- Ca2+ (4% of the activation with Mg2+); Sthenoteuthis oualaniensis [Storey 1977]
- Ca2+ (a divalent cation such as Mg2+, Mn2+ or Ca2+ is required); Trypanosoma cruzi [Pereira 2000]
- Ca2+ (activates); Apis mellifera, Anthopleura japonica [Cheung 1973, Suzuki 1997]
- Ca2+ (less effactive than Mg2+ in activation); Musca domestica [Rockstein 1972]
- Co2+ (4 mM, 26% of the activation with Mg2+); Homarus gammarus [Virden 1965]
- Co2+ (4 mM, activation); Penaeus japonicus, Portunus trituberculatus [Livera 1989]
- Co2+ (activates); Apis mellifera [Cheung 1973]
- Cu2+ (2 mM, results in 11% activity compared to Mg2+); Teladorsagia circumcincta [Umair 2013]
- Cu2+ (2 mM, results in 3% activity compared to Mg2+); Haemonchus contortus [Umair 2013]
- Cu2+ (activates); Apis mellifera [Cheung 1973]
- Fe2+ (4 mM, 12% of the activation with Mg2+); Homarus gammarus [Virden 1965]
- Fe2+ (4 mM, activation); Penaeus japonicus, Portunus trituberculatus [Livera 1989]
- Mg2+ (2 mM, absolutely required, no activity without Mg2+); Teladorsagia circumcincta [Umair 2013]
- Mg2+ (2 mM, absolutely required, only 2% of maximal activity without Mg2+); Haemonchus contortus [Umair 2013]
- Mg2+ (4 mM, activation); Penaeus japonicus, Portunus trituberculatus, Homarus gammarus [Livera 1989, Virden 1965]
- Mg2+ (5-10 mM required); Drosophila melanogaster [Wallimann 1973]
- Mg2+ (Km: 0.6 mM); Sthenoteuthis oualaniensis [Storey 1977]
- Mg2+ (a divalent cation such as Mg2+, Mn2+ or Ca2+ is required); Trypanosoma cruzi [Pereira 2000]
- Mg2+ (activates at concentrations greater than 1 mM, maximal effect at 1.5 mM); Anthopleura japonica [Suzuki 1997]
- Mg2+ (divalent cation requirement is satisfied by Mg2+ or Mn2+. Km-value for Mg2+: 0.6 mM); Sthenoteuthis oualaniensis [Storey 1977]
- Mg2+ (highest activity if ratio Mg2+:ATP is 1:1, synthesis of arginine phosphate); Penaeus japonicus, Portunus trituberculatus, Sthenoteuthis oualaniensis, Apis mellifera [Livera 1989, Storey 1977, Cheung 1973]
- Mg2+ (highest activity if the ratio Mg2+:ADP is 4:1, synthesis of ATP); Penaeus japonicus, Portunus trituberculatus, Apis mellifera [Livera 1989, Cheung 1973]
- Mg2+ (most effective divalent cation for activation); Musca domestica [Rockstein 1972]
- Mg2+ (required); Phormia regina, Penaeus chinensis, Locusta migratoria manilensis, Penaeus vannamei, Tetrahymena pyriformis, Caenorhabditis elegans, Myzostoma cirriferum, Sulfurovum lithotrophicum, Euphausia superba, Neocaridina denticulata, Amphibalanus amphitrite, Trypanosoma brucei brucei [Baker 1976, Liu 2006, Li 2006, Yao 2009, Michibata 2014, Fraga 2015, Yano 2016, Suzuki 2013, Wu 2014, Si 2014, Suzuki 2014, Lopez-Zavala 2013, Zhang 2016, Voncken 2013, Fang 2014]
- Mg2+ (required for activity); Penaeus monodon, Penaeus vannamei, Pandalus borealis, Pleoticus muelleri, Penaeus indicus, Penaeus merguiensis, Penaeus notialis [Ortea 2009]
- Mg2+ (required in complex with ATP); Apostichopus japonicus [Zhang 2006a]
- Mg2+ (required, Km-value: 0.476 mM, formation of ATP); Steinernema carpocapsae [Platzer 1999]
- Mg2+ (required, bound to ATP); Limulus polyphemus [Wang 2013a]
- Mn2+; Drosophila melanogaster [Wallimann 1973]
- Mn2+ (2 mM, results in 39% activity compared to Mg2+); Teladorsagia circumcincta [Umair 2013]
- Mn2+ (2 mM, results in 41% activity compared to Mg2+); Haemonchus contortus [Umair 2013]
- Mn2+ (4 mM, activation); Penaeus japonicus, Portunus trituberculatus, Apis mellifera [Livera 1989, Cheung 1973]
- Mn2+ (Km: 0.08 mM); Sthenoteuthis oualaniensis [Storey 1977]
- Mn2+ (a divalent cation such as Mg2+, Mn2+ or Ca2+ is required); Trypanosoma cruzi [Pereira 2000]
- Mn2+ (divalent cation requirement is satisfied by Mg2+ or Mn2+. Km-value for Mn2+: 0.08 mM); Sthenoteuthis oualaniensis [Storey 1977]
- Mn2+ (less effective than Mg2+ in activation); Penaeus japonicus, Portunus trituberculatus, Apis mellifera, Homarus gammarus, Phormia regina, Musca domestica [Livera 1989, Cheung 1973, Landon 1972, Virden 1965, Baker 1976, Rockstein 1972]
- Mn2+ (more effective than Mg2+ in activation); Homarus gammarus [Virden 1965]
- Mn2+ (required); Locusta migratoria manilensis [Li 2006]
- Sn2+ (4 mM, 13% of the activation with Mg2+); Homarus gammarus [Virden 1965]

Activators (+):
- not affected by sodium nitroprusside, methylene blue and benznidazole; Trypanosoma cruzi [Miranda 2006]
- acetate (5.5% activation at 50 mM); Isostychopus badonotus [Held 2007a]
- ATP (about 80% of the activity formerly inhibited by phenylglyoxal is retained by incubating with 20 mM ATP); Locusta migratoria manilensis [Zhu 2007]
- ATP (after treatment with 10 mM ATP, the enzyme activity significantly increases); Penaeus vannamei [Yao 2009]
- dithiothreitol (once treated with 5,5'-dithiobis-2-nitrobenzoic acid, the enzyme activity can be recovered more than 95% after incubation for 20 min with 0.15 mM dithiothreitol); Locusta migratoria manilensis [Zhu 2007]
- DMSO (protects arginine kinase from inactivation losing its native tertiary conformation and aggregation in the presence of guanidine hydrochloride); Locusta migratoria manilensis [Xia 2007]
- glycerol (protects arginine kinase from inactivation in both low and high concentrations of guanidine hydrochloride); Locusta migratoria manilensis [Xia 2007]
- hydrogen peroxide (produces up to 10fold increase in enzyme expression at 0.2 mM); Trypanosoma cruzi [Miranda 2006]
- nifurtimox (produces 2.3fold increase in enzyme expression at 0.01 mM); Trypanosoma cruzi [Miranda 2006]
- proline (with proline the residual activity of AK after incubation in guanidine hydrochloride is higher than without proline); Locusta migratoria manilensis [Xia 2007]
- sucrose (maintains the activity of the enzyme in the presence of guanidine hydrochloride); Locusta migratoria manilensis [Xia 2007]

Inhibitors (-):
- arginine kinase activity does not show significant variation after incubated with 10-200 mM L-citrulline, L-ornaline, and glycerol; Penaeus vannamei [Yao 2009]
- not inhibited by 50 mM acetate; Strongylocentrotus purpuratus [Held 2007a]
- (2S)-2-[[2-[[(2R)-2-[(2-phenoxyacetyl)amino]-3-phenylpropanoyl]amino]acetyl]amino]propanoic acid (ZINC12654467, probably competitive inhibitor identified by in silico screening); Aphis gossypii, Helicoverpa armigera, Spodoptera exigua [Sakthivel 2019]
- 2-oxoglutarate (the enzyme activity is inhibited at 10-200 mM); Macrobrachium rosenbergii [Arockiaraj 2011]
- 2-oxoglutarate (the enzyme activity is inhibited by 10 mM 2-oxoglutarate); Penaeus vannamei [Yao 2009]
- 4-[[4-(1,3-benzodioxol-5-ylmethyl)piperazin-1-yl]methyl]-6,8-dimethyl-chromen-2-one (ZINC20412486, probably competitive inhibitor identified by in silico screening); Aphis gossypii, Helicoverpa armigera, Spodoptera exigua [Sakthivel 2019]
- 5,5'-dithiobis(2-nitrobenzoic acid); Periplaneta americana [Brown 2004a]
- 5,5'-dithiobis-(2-nitrobenzoic acid) (modification and inactivation course with DTNB and the reactivation course of DTNB-modified enzyme. Modified enzyme can be reactivated by an excess concentration of dithiothreitol in a monophasic kinetic course); Apostichopus japonicus [Feng 2005]
- 5,5'-dithiobis-2-nitrobenzoic acid; Locusta migratoria manilensis [Zhu 2007]
- 5,7-dihydroxy-2-phenyl-6,8-bis(1-piperidylmethyl)chromen-4-one (i.e. ZINC08836734, probably competitive inhibitor identified by in silico screening); Aphis gossypii, Helicoverpa armigera, Spodoptera exigua [Sakthivel 2019]
- Ag+ (dose-dependent, reversible, non-competitive inhibition, complete inhibition at 0.1 mM Ag+); Penaeus chinensis [Sheng 2009]
- agmatine (10 mM, 79.3% inhibition); Trypanosoma cruzi [Pereira 2003]
- agmatine (5fold higher concentration than L-Arg, 20% inhibition); Trypanosoma cruzi [Pereira 2000]
- agmatine (61% enzyme inhibition at 2 mM); Teladorsagia circumcincta [Umair 2013]
- agmatine (65% inhibition at 2 mM); Haemonchus contortus [Umair 2013]
- aminoguanidine (10 mM, 2.6% inhibition); Trypanosoma cruzi [Pereira 2003]
- apoferritin (mixed inhibition); Trypanosoma brucei [Adeyemi 2020]
- apoferritin-Ag nanoparticle (interaction with arginine kinase leads to more than 70% reduction in the enzyme activity, mixed inhibition); Trypanosoma brucei [Adeyemi 2020]
- apoferritin-Au nanoparticle (interaction with arginine kinase leads to more than 70% reduction in the enzyme activity, mixed inhibition); Trypanosoma brucei [Adeyemi 2020]
- apoferritin-Pt nanoparticle (interaction with arginine kinase leads to more than 70% reduction in the enzyme activity, mixed inhibition); Trypanosoma brucei [Adeyemi 2020]
- aspartate (0.02-0.15 mM, causes inactivation and unfolding of arginine kinase); Penaeus chinensis [Tang 2006]
- ATP (product inhibition, competitive with ADP, noncompetitive with L-Arg); Apis mellifera [Cheung 1973]
- ATP (the enzyme activity is inhibited at 100 mM); Macrobrachium rosenbergii [Arockiaraj 2011]
- ATP (the enzyme is inhibited by 200 mM ATP); Penaeus vannamei [Yao 2009]
- Borate; Periplaneta americana [Brown 2004b]
- Ca2+; Sthenoteuthis oualaniensis [Storey 1977]
- canavanine (10 mM, 54.6% inhibition); Trypanosoma cruzi [Pereira 2003]
- canavanine (5fold higher concentration than L-Arg, 50% inhibition); Trypanosoma cruzi [Pereira 2000]
- canavanine (79% enzyme inhibition at 2 mM); Teladorsagia circumcincta [Umair 2013]
- canavanine (81% inhibition at 2 mM); Haemonchus contortus [Umair 2013]
- chloride (50 mM, 7% inhibition); Strongylocentrotus purpuratus [Held 2007b]
- chloride (7% inhibition at 50 mM); Strongylocentrotus purpuratus [Held 2007a]
- chloride (9% inhibition at 50 mM); Isostychopus badonotus [Held 2007a]
- citrulline (17% inhibition at 2 mM); Haemonchus contortus [Umair 2013]
- citrulline (21% enzyme inhibition at 2 mM); Teladorsagia circumcincta [Umair 2013]
- Cl-; Sthenoteuthis oualaniensis [Storey 1977]
- Creatine (10 mM, 12.7% inhibition); Trypanosoma cruzi [Pereira 2003]
- Creatine (11% inhibition at 2 mM); Haemonchus contortus [Umair 2013]
- Creatine (9% enzyme inhibition at 2 mM); Teladorsagia circumcincta [Umair 2013]
- Cu2+; Sthenoteuthis oualaniensis [Storey 1977]
- Cu2+ (strong inhibition); Locusta migratoria manilensis [Li 2006]
- D-Arg (competitive to L-arginine); Phormia regina [Baker 1976]
- D-Arg (product inhibition, competitive with arginine phosphate and noncompetitive withg ADP); Apis mellifera [Cheung 1973]
- D-arginine (competitive); Periplaneta americana [Brown 2004b]
- D-glucose (the enzyme is inhibited by 50 mM D-glucose, almost all arginine kinase activity is lost after treatment with 200 mM D-glucose); Penaeus vannamei [Yao 2009]
- dithiothreitol conformational change and inactivation; Penaeus chinensis [Pan 2004]
- DTNB (the arginine kinase modified by DTNB can be fully reactivated by dithiothreitol in a monophasic kinetic course. This reactivation can be slowed down in the presence of ATP, suggesting that the essential Cys is located near the ATP binding site); Locusta migratoria manilensis [Zhu 2007]
- Ethylguanidine (5fold higher concentration than L-Arg, 22% inhibition); Trypanosoma cruzi [Pereira 2000]
- Fe2+; Sthenoteuthis oualaniensis [Storey 1977]
- glutamate (15% inhibition at 2 mM); Haemonchus contortus [Umair 2013]
- glutamate (21% enzyme inhibition at 2 mM); Teladorsagia circumcincta [Umair 2013]
- glycine (10% inhibition at 2 mM); Haemonchus contortus [Umair 2013]
- glycine (15% enzyme inhibition at 2 mM); Teladorsagia circumcincta [Umair 2013]
- guanidine (10% inhibition at 2 mM); Haemonchus contortus [Umair 2013]
- guanidine (12% enzyme inhibition at 2 mM); Teladorsagia circumcincta [Umair 2013]
- guanidine butyrate (10 mM, 4.3% inhibition); Trypanosoma cruzi [Pereira 2003]
- guanidine hydrochloride (0.2 mM, about 90% loss of activity); Apostichopus japonicus [Zhang 2006a]
- guanidine hydrochloride (1 mM); Locusta migratoria manilensis [Xia 2007]
- His (5fold higher concentration than L-Arg, 50% inhibition); Trypanosoma cruzi [Pereira 2000]
- homoarginine (10 mM, 38.2% inhibition); Trypanosoma cruzi [Pereira 2003]
- Iodide (13% inhibition at 50 mM); Isostychopus badonotus [Held 2007a]
- Iodide (3% inhibition at 50 mM); Strongylocentrotus purpuratus [Held 2007a]
- Iodide (50 mM, 3% inhibition); Strongylocentrotus purpuratus [Held 2007b]
- iodoacetamide; Homarus americanus [Blethen 1967]
- isoleucine (10% inhibition at 2 mM); Haemonchus contortus [Umair 2013]
- isoleucine (9% enzyme inhibition at 2 mM); Teladorsagia circumcincta [Umair 2013]
- K+ (200 mM, 50% inhibition); Sthenoteuthis oualaniensis [Storey 1977]
- L-arginine; Periplaneta americana, Corallium japonicum, Corallium rubrum [Brown 2004b, Matsuo 2017]
- L-arginine (after primary arginine substrate binding (ES complex formation), the binding of another arginine at the secondarily induced inhibitory site is accelerated to form the SES complex, causing substrate inhibition. S79 and V81 in the Paramecium AK3 are the key residues involved in substrate inhibition); Paramecium tetraurelia [Yano 2018]
- L-arginine methyl ester (competitive to L-Arg); Phormia regina [Baker 1976]
- L-Asp (5fold higher concentration than L-Arg, 25% inhibition); Trypanosoma cruzi [Pereira 2000]
- L-canavanine; Trypanosoma cruzi [Pereira 2000]
- L-canavanine (competitive to L-Arg); Phormia regina [Baker 1976]
- L-Glu (5fold higher concentration than L-Arg, 31% inhibition); Trypanosoma cruzi [Pereira 2000]
- L-Glucose (AK-1 activity does not show significant variation after supplementation with 10 mM L-glucose. However, AK-1 activity decreases significantly when L-glucose concentration is higher than 50 mM and almost all MrAK-1 activity is lost after treatment with 200 mM L-glucose); Macrobrachium rosenbergii [Arockiaraj 2011]
- L-histidine (10 mM, 2.4% inhibition); Trypanosoma cruzi [Pereira 2003]
- L-homoarginine (5fold higher concentration than L-Arg, 33% inhibition); Trypanosoma cruzi [Pereira 2000]
- L-Lys (5fold higher concentration than L-Arg, 25% inhibition); Trypanosoma cruzi [Pereira 2000]
- L-nitroarginine (10 mM, 52.6% inhibition); Trypanosoma cruzi [Pereira 2003]
- L-nitroarginine (5fold higher concentration than L-Arg, 28% inhibition); Trypanosoma cruzi [Pereira 2000]
- lysine (3% enzyme inhibition at 2 mM); Teladorsagia circumcincta [Umair 2013]
- lysine (31% inhibition at 2 mM); Haemonchus contortus [Umair 2013]
- Mg2+ (at high concentrations noncompetitive inhibition of MgATP2-); Phormia regina [Baker 1976]
- MgADP- (inhibition is potentiated by NO3-); Molpadia arenicola [Seals 1988]
- MgATP2- (enzyme form AK2 is strongly inhibited at high concentrations); Pecten maximus [Reddy 1991]
- Mn2+ (at high concentrations noncompetitive inhibition of MgATP2-); Phormia regina [Baker 1976]
- N-[2-(1H-imidazol-4-yl)ethyl]-3-[1-(2-methoxyethyl)indol-3-yl]propanamide (i.e. ZINC79191494, probably competitive inhibitor identified by in silico screening); Aphis gossypii, Helicoverpa armigera, Spodoptera exigua [Sakthivel 2019]
- N-methyl-L-Arg (5fold higher concentration than L-Arg, 28% inhibition); Trypanosoma cruzi [Pereira 2000]
- Na+ (200 mM, 50% inhibition); Sthenoteuthis oualaniensis [Storey 1977]
- NADH (noncompetitive); Sthenoteuthis oualaniensis [Storey 1977]
- NH4+ (200 mM, 50% inhibition); Sthenoteuthis oualaniensis [Storey 1977]
- nitrate; Periplaneta americana [Brown 2004b]
- nitrate (50 mM, 99% inhibition); Strongylocentrotus purpuratus [Held 2007b]
- nitrate (88% inhibition at 50 mM); Isostychopus badonotus [Held 2007a]
- nitrate (99% inhibition at 50 mM); Strongylocentrotus purpuratus [Held 2007a]
- nitrite (50 mM, 96% inhibition); Strongylocentrotus purpuratus [Held 2007b]
- nitrite (76% inhibition at 50 mM); Isostychopus badonotus [Held 2007a]
- nitrite (96% inhibition at 50 mM); Strongylocentrotus purpuratus [Held 2007a]
- nitroarginine (30% enzyme inhibition at 2 mM); Teladorsagia circumcincta [Umair 2013]
- nitroarginine (30% inhibition at 2 mM); Haemonchus contortus [Umair 2013]
- ornithine (27% inhibition at 2 mM); Haemonchus contortus [Umair 2013]
- ornithine (31% enzyme inhibition at 2 mM); Teladorsagia circumcincta [Umair 2013]
- p-hydroxymercuribenzoate; Homarus americanus [Blethen 1967]
- Phenylglyoxal (the enzyme loses 84.7% of its initial activity after incubation for 90 min with 0.0009 mM phenyllyoxal); Locusta migratoria manilensis [Zhu 2007]
- putrescine (10% enzyme inhibition at 2 mM); Teladorsagia circumcincta [Umair 2013]
- putrescine (15% inhibition at 2 mM); Haemonchus contortus [Umair 2013]
- quercetin; Amphibalanus amphitrite [Zhang 2016]
- rutin; Amphibalanus amphitrite [Zhang 2016]
- rutin (noncompetitive inhibitor, i.e. 2-(3,4-dihydroxyphenyl)-5,7-dihydroxy-3-[(2S,3R,4S,5S,6R)-3,4,5-trihydroxy-6-[[(2R,3R,4R,5R,6S)-3,4,5-trihydroxy-6-methyloxan-2-yl]oxymethyl]oxan-2-yl]oxychromen-4-one, about 20% residual activity at 0.02-0.06 mM rutin); Locusta migratoria [Wu 2009]
- SDS (complete inactivation at 1.0 mM, the inactivation is a first-order reaction, with the kinetic processes shifting from a monophase to biphase as SDS concentrations increase. SDS concentrations lower than 5 mM do not induce conspicuous changes in tertiary structures, while higher concentrations of SDS exposedhydrophobic surfaces and induce conformational changes); Euphausia superba [Si 2014]
- SO42-; Sthenoteuthis oualaniensis [Storey 1977]
- thiocyanate (16% inhibition at 50 mM); Isostychopus badonotus [Held 2007a]
- thiocyanate (21% inhibition at 50 mM); Strongylocentrotus purpuratus [Held 2007a]
- thiocyanate (50 mM, 21% inhibition); Strongylocentrotus purpuratus [Held 2007b]
- Urea (10% inhibition at 2 mM); Haemonchus contortus [Umair 2013]
- Urea (13% enzyme inhibition at 2 mM); Teladorsagia circumcincta [Umair 2013]
- Zn2+; Sthenoteuthis oualaniensis [Storey 1977]
- Zn2+ (strong inhibition); Locusta migratoria manilensis [Li 2006]

References:
[Livera 1989] Livera, W.C.D.; Shimizu, C. Comparison and characterization of arginine kinases purified from the prawn Penaeus japonicus (Kurumaebi) and the swimming crab Portunus trituberculatus (1989), Agric. Biol. Chem., 53, 2377-2386.
[Storey 1977] Storey, K.B. Purification and characterization of arginine kinase from the mantle muscle of the squid, Symplectoteuthis oualaniensis. Role of the phosphagen/phosphagen kinase system in a highly aerobic muscle (1977), Arch. Biochem. Biophys., 179, 518-526.
[Rosenthal 1977] Rosenthal, G.A.; Dahlman, D.L.; Robinson, G.W. L-Arginine kinase from tobacco hornworm, Manduca sexta (L.). Purification, properties, and interaction with L-canavanine (1977), J. Biol. Chem., 252, 3679-3683.
[Cheung 1973] Cheung, A.C. Kinetic properties of arginine phosphokinase from honeybees, Apis mellifera L. (Hymenoptera, Apidae) (1973), Arch. Biochem. Biophys., 154, 28-39.
[Wallimann 1973] Wallimann, T.; Eppenberger, H.M. Properties of arginine kinase from Drosophila melanogaster (1973), Eur. J. Biochem., 38, 180-184.
[Landon 1972] Landon, M.F.; Oriol, C. Hydrodynamic properties of lobster arginine kinase (1972), Biochim. Biophys. Acta, 278, 227-232.
[Virden 1965] Virden, R.; Watts, D.C.; Baldwin, E. Adenosine 5‘-triphosphate-arginine phosphotransferase from Lobster muscle: purification and properties (1965), Biochem. J., 94, 536-544.
[Reddy 1991] Reddy, S.R.; Roustan, C.; Benyamin, Y Purification and properties of two molecular forms of arginine kinase from the adductor muscle of the scallop, Pecten maximus (1991), Comp. Biochem. Physiol. B, 99, 387-394.
[Seals 1988] Seals, J.D.; Grossman, S.H. Purification and characterization of arginine kinase from the sea cucumber caudina arenicola (1988), Comp. Biochem. Physiol. B, 89, 701-707.
[Baker 1976] Baker, G.T. Purification and some properties of arginine phosphokinase from the blow fly, Phormia regina (1976), Insect Biochem., 6, 449-456.
[Rockstein 1972] Rockstein, M.; Kumar, S.S. Arginine kinase from the housefly, Musca domestica. Purification and properties (1972), Insect Biochem., 2, 344-352.
[Blethen 1967] Blethen, S.L.; Kaplan, N.O. Purification of arginine kinase from lobster and a study of some factors affecting its reactivation (1967), Biochemistry, 6, 1413-1420.
[Robin 1971] Robin, Y.; Klotz, C.; van Thoai, N. Unspecific arginine kinase of molecular weight 150000 (1971), Eur. J. Biochem., 21, 170-178.
[Platzer 1999] Platzer, E.G.; Wang, W.; Thompson, S.N.; Borchardt, D.B. Arginine kinase and phosphoarginine, a functional phosphagen, in the rhabditoid nematode Steinernema carpocapsae (1999), J. Parasitol., 85, 603-607.
[Pereira 2000] Pereira, C.A.; Alonso, G.D.; Paveto, M.C.; Iribarren, A.; Cabanas, M.L.; Torres, H.N.; Flawia, M.M. Trypanosoma cruzi arginine kinase characterization and cloning. A novel energetic pathway in protozoan parasites (2000), J. Biol. Chem., 275, 1495-1501.
[Suzuki 1997] Suzuki, T.; Kawasaki, Y.; Furukohri, T. Evolution of phosphagen kinase. Isolation, characterization and cDNA-derived amino acid sequence of two-domain arginine kinase from the sea anemone Anthopleura japonicus (1997), Biochem. J., 328, 301-306.
[Brown 2004a] Brown, A.E.; France, R.M.; Grossman, S.H. Purification and characterization of arginine kinase from the American cockroach (Periplaneta americana) (2004), Arch. Insect Biochem. Physiol., 56, 51-60.
[Brown 2004b] Brown, A.E.; Grossman, S.H. The mechanism and modes of inhibition of arginine kinase from the cockroach (Periplaneta americana) (2004), Arch. Insect Biochem. Physiol., 57, 166-177.
[Pan 2004] Pan, J.C.; Yu, Z.H.; Hui, E.F.; Zhou, H.M. Conformational change and inactivation of arginine kinase from shrimp Feneropenaeus chinensis in oxidized dithiothreitol solutions (2004), Biochem. Cell Biol., 82, 361-367.
[Feng 2005] Feng, Z.; Qin, G.; Xicheng, W. The kinetic study of arginine kinase from the sea cucumber Stichopus japonicus with 5,5'-dithiobis-(2-nitrobenzoic acid) (2005), Int. J. Biol. Macromol., 36, 184-190.
[Pereira 2003] Pereira, C.A.; Alonso, G.D.; Ivaldi, S.; Bouvier, L.A.; Torres, H.N.; Flawia, M.M. Screening of substrate analogs as potential enzyme inhibitors for the arginine kinase of Trypanosoma cruzi (2003), J. Eukaryot. Microbiol., 50, 132-134.
[Zhang 2006a] Zhang, J.W.; Guo, Q.; Zhao, T.J.; Liu, T.T.; Wang, X.C. Two fused proteins combining Stichopus japonicus arginine kinase and rabbit muscle creatine kinase (2006), Biochemistry (Moscow), 71, 983-988.
[Wu 2007a] Wu, Q.Y.; Li, F.; Zhu, W.J.; Wang, X.Y. Cloning, expression, purification, and characterization of arginine kinase from Locusta migratoria manilensis (2007), Comp. Biochem. Physiol. B Biochem. Mol. Biol., 148, 355-362.
[Held 2007a] Held, B.C.; Wright-Weber, B.; Grossman, S.H. Kinetic analysis of two purified forms of arginine kinase: absence of cooperativity in substrate binding of dimeric phosphagen kinase (2007), Comp. Biochem. Physiol. B Biochem. Mol. Biol., 148, 6-13.
[Miranda 2006] Miranda, M.R.; Canepa, G.E.; Bouvier, L.A.; Pereira, C.A. Trypanosoma cruzi: Oxidative stress induces arginine kinase expression (2006), Exp. Parasitol., 114, 341-344.
[Wickramasinghe 2007] Wickramasinghe, S.; Uda, K.; Nagataki, M.; Yatawara, L.; Rajapakse, R.P.; Watanabe, Y.; Suzuki, T.; Agatsuma, T. Toxocara canis: molecular cloning, characterization, expression and comparison of the kinetics of cDNA-derived arginine kinase (2007), Exp. Parasitol., 117, 124-132.
[Tanaka 2007] Tanaka, K.; Ichinari, S.; Iwanami, K.; Yoshimatsu, S.; Suzuki, T. Arginine kinase from the beetle Cissites cephalotes (Olivier). Molecular cloning, phylogenetic analysis and enzymatic properties (2007), Insect Biochem. Mol. Biol., 37, 338-345.
[Garcia-Orozco 2007] Garcia-Orozco, K.D.; Aispuro-Hernandez, E.; Yepiz-Plascencia, G.; Calderon-de-la-Barca, A.M.; Sotelo-Mundo, R.R. Molecular characterization of arginine kinase, an allergen from the shrimp Litopenaeus vannamei (2007), Int. Arch. Allergy Immunol., 144, 23-28.
[Zhang 2006b] Zhang, J.W.; Zhao, T.J.; Wang, S.L.; Guo, Q.; Liu, T.T.; Zhao, F.; Wang, X.C. The roles of C-terminal loop residues of dimeric arginine kinase from sea cucumber Stichopus japonicus in catalysis, specificity and structure (2006), Int. J. Biol. Macromol., 38, 203-210.
[Liu 2006] Liu, W.Q.; Rao, X.M.; Yu, Z.H. Alkaline unfolding and salt-induced folding of arginine kinase from shrimp Feneropenaeus chinensis under high pH conditions (2006), Int. J. Biol. Macromol., 38, 211-215.
[Tang 2006] Tang, H.M.; Yang, Y.Y.; Zhang, S.F. Effects of aspartic acid and potassium chloride on arginine kinase from shrimp (2006), Int. J. Biol. Macromol., 40, 15-21.
[Xia 2007] Xia, Y.; Park, Y.D.; Mu, H.; Zhou, H.M.; Wang, X.Y.; Meng, F.G. The protective effects of osmolytes on arginine kinase unfolding and aggregation (2007), Int. J. Biol. Macromol., 40, 437-443.
[Zhu 2007] Zhu, W.J.; Li, M.; Wang, X.Y. Chemical modification studies on arginine kinase: Essential cysteine and arginine residues at the active site (2007), Int. J. Biol. Macromol., 41, 564-571.
[Uda 2007] Uda, K.; Suzuki, T. A novel arginine kinase with substrate specificity towards D-arginine (2007), Protein J., 26, 281-291.
[Li 2006] Li, M.; Wang, X.Y.; Bai, J.G. Purification and characterization of arginine kinase from locust (2006), Protein Pept. Lett., 13, 405-410.
[Held 2007b] Held, B.C.; Wright-Weber, B.; Grossman, S.H. Kinetic analysis of two purified forms of arginine kinase: Absence of cooperativity in substrate binding of dimeric phosphagen kinase (2007), Comp. Biochem. Physiol. B, 148B, 6-13.
[Uda 2008] Uda, K.; Yamamoto, K.; Iwasaki, N.; Iwai, M.; Fujikura, K.; Ellington, W.R.; Suzuki, T. Two-domain arginine kinase from the deep-sea clam Calyptogena kaikoi - evidence of two active domains (2008), Comp. Biochem. Physiol. B, 151, 176-182.
[Wang 2009] Wang, J.S.; Zheng, Z.L.; Lei, J.; Pan, J.C.; Zou, G.L. Cloning, expression, characterization and phylogenetic analysis of arginine kinase from greasyback shrimp (Metapenaeus ensis) (2009), Comp. Biochem. Physiol. B, 153, 268-274.
[Yao 2009] Yao, C.L.; Ji, P.F.; Kong, P.; Wang, Z.Y.; Xiang, J.H. Arginine kinase from Litopenaeus vannamei: cloning, expression and catalytic properties (2009), Fish Shellfish Immunol., 26, 553-558.
[Werr 2009] Werr, M.; Cramer, J.; Ilg, T. Identification and characterization of two arginine kinases from the parasitic insect Ctenocephalides felis (2009), Insect Biochem. Mol. Biol., 39, 634-645.
[Liu 2009] Liu, Z.; Xia, L.; Wu, Y.; Xia, Q.; Chen, J.; Roux, K.H. Identification and characterization of an arginine kinase as a major allergen from silkworm (Bombyx mori) larvae (2009), Int. Arch. Allergy Immunol., 150, 8-14.
[Wu 2009] Wu, X.Q.; Zhu, W.J.; Lue, Z.R.; Xia, Y.; Yang, J.M.; Zou, F.; Wang, X.Y. The effect of rutin on arginine kinase: inhibition kinetics and thermodynamics merging with docking simulation (2009), Int. J. Biol. Macromol., 44, 149-155.
[Sheng 2009] Sheng, Q.; Lu, Z.R.; Mu, H.; Zou, H.C.; Zou, F.; Yao, S.J. The effect of Ag+ on arginine kinase: inhibition kinetics (2009), J. Biomol. Struct. Dyn., 27, 59-64.
[Ortea 2009] Ortea, I.; Canas, B.; Gallardo, J.M. Mass spectrometry characterization of species-specific peptides from arginine kinase for the identification of commercially relevant shrimp species (2009), J. Proteome Res., 8, 5356-5362.
[Fuhrmann 2009] Fuhrmann, J.; Schmidt, A.; Spiess, S.; Lehner, A.; Turgay, K.; Mechtler, K.; Charpentier, E.; Clausen, T. McsB is a protein arginine kinase that phosphorylates and inhibits the heat-shock regulator CtsR (2009), Science, 324, 1323-1327.
[Arockiaraj 2011] Arockiaraj, J.; Vanaraja, P.; Easwvaran, S.; Singh, A.; Alinejaid, T.; Othman, R.Y.; Bhassu, S. Gene profiling and characterization of arginine kinase-1 (MrAK-1) from freshwater giant prawn (Macrobrachium rosenbergii) (2011), Fish Shellfish Immunol., 31, 81-89.
[Wang 2013a] Wang, W.D.; Wang, J.S.; Shi, Y.L.; Zhang, X.C.; Pan, J.C.; Zou, G.L. Mutation of residue arginine 330 of arginine kinase results in the generation of the oxidized form more susceptible (2013), Int. J. Biol. Macromol., 54, 238-243.
[Ilg 2012] Ilg, T.; Werr, M. Arginine kinase of the sheep blowfly Lucilia cuprina: Gene identification and characterization of the native and recombinant enzyme (2012), Pestic. Biochem. Physiol., 102, 115-123.
[Michibata 2014] Michibata, J.; Okazaki, N.; Motomura, S.; Uda, K.; Fujiwara, S.; Suzuki, T. Two arginine kinases of Tetrahymena pyriformis: characterization and localization (2014), Comp. Biochem. Physiol. B, 171, 34-41.
[Fraga 2015] Fraga, D.; Aryal, M.; Hall, J.E.; Rae, E.; Snider, M. Characterization of the arginine kinase isoforms in Caenorhabditis elegans (2015), Comp. Biochem. Physiol. B, 187, 85-101.
[Yano 2016] Yano, D.; Mimura, S.; Uda, K.; Suzuki, T. Arginine kinase from Myzostoma cirriferum, a basal member of annelids (2016), Comp. Biochem. Physiol. B, 198, 73-78.
[Umair 2013] Umair, S.; Knight, J.S.; Bland, R.J.; Simpson, H.V. Molecular and biochemical characterisation of arginine kinases in Haemonchus contortus and Teladorsagia circumcincta (2013), Exp. Parasitol., 134, 362-367.
[Suzuki 2013] Suzuki, T.; Soga, S.; Inoue, M.; Uda, K. Characterization and origin of bacterial arginine kinases (2013), Int. J. Biol. Macromol., 57, 273-277.
[Wu 2014] Wu, Q.Y.; Guo, H.Y.; Geng, H.L.; Ru, B.M.; Cao, J.; Chen, C.; Zeng, L.Y.; Wang, X.Y.; Li, F.; Xu, K.L. T273 plays an important role in the activity and structural stability of arginine kinase (2014), Int. J. Biol. Macromol., 63, 21-28.
[Si 2014] Si, Y.X.; Song, J.J.; Fang, N.Y.; Wang, W.; Wang, Z.J.; Yang, J.M.; Qian, G.Y.; Yin, S.J.; Park, Y.D. Purification, characterization, and unfolding studies of arginine kinase from Antarctic krill (2014), Int. J. Biol. Macromol., 67, 426-432.
[Suzuki 2014] Suzuki, T.; Kanou, Y. Two distinct arginine kinases in Neocaridina denticulate: psychrophilic and mesophilic enzymes (2014), Int. J. Biol. Macromol., 67, 433-438.
[Lopez-Zavala 2013] Lopez-Zavala, A.A.; Garcia-Orozco, K.D.; Carrasco-Miranda, J.S.; Sugich-Miranda, R.; Velazquez-Contreras, E.F.; Criscitiello, M.F.; Brieba, L.G.; Rudino-Pinera, E.; Sotelo-Mundo, R.R. Crystal structure of shrimp arginine kinase in binary complex with arginine-a molecular view of the phosphagen precursor binding to the enzyme (2013), J. Bioenerg. Biomembr., 45, 511-518.
[Zhang 2016] Zhang, G.; Yan, G.; Yang, X.; Wong, Y.; Sun, J.; Zhang, Y.; He, L.; Xu, Y.; Qian, P. Characterization of arginine kinase in the barnacle Amphibalanus amphitrite and its role in the larval settlement (2016), J. Exp. Zool. B, 326, 237-249.
[Voncken 2013] Voncken, F.; Gao, F.; Wadforth, C.; Harley, M.; Colasante, C. The phosphoarginine energy-buffering system of Trypanosoma brucei involves multiple arginine kinase isoforms with different subcellular locations (2013), PLoS ONE, 8, e65908.
[Fang 2014] Fang, N.; Lee, J.; Yin, S.; Wang, W.; Wang, Z.; Yang, J.; Qian, G.; Si, Y.; Park, Y. Effects of osmolytes on arginine kinase from Euphausia superba: A study on thermal denaturation and aggregation (2014), Process Biochem., 49, 936-947.
[Zhang 2020] Zhang, N.; Jiang, H.; Meng, X.; Qian, K.; Liu, Y.; Song, Q.; Stanley, D.; Wu, J.; Park, Y.; Wang, J. Broad-complex transcription factor mediates opposing hormonal regulation of two phylogenetically distant arginine kinase genes in Tribolium castaneum (2020), Commun. Biol., 3, 631 .
[Sakthivel 2019] Sakthivel, S.; Habeeb, S.K.M.; Raman, C. Screening of broad spectrum natural pesticides against conserved target arginine kinase in cotton pests by molecular modeling (2019), J. Biomol. Struct. Dyn., 37, 1022-1042 .
[Adeyemi 2020] Adeyemi, O.S.; Arowolo, A.T.; Hetta, H.F.; Al-Rejaie, S.; Rotimi, D.; Batiha, G.E. Apoferritin and apoferritin-capped metal nanoparticles inhibit arginine kinase of Trypanosoma brucei (2020), Molecules, 25, 3432 .
[Matsuo 2017] Matsuo, T.; Yano, D.; Uda, K.; Iwasaki, N.; Suzuki, T. Arginine kinases from the precious corals Corallium rubrum and Paracorallium japonicum presence of two distinct arginine kinase gene lineages in Cnidarians (2017), Protein J., 36, 502-512 .
[Yano 2018] Yano, D.; Suzuki, T. Kinetic analyses of the substrate inhibition of Paramecium arginine kinase (2018), Protein J., 37, 581-588 .